ABCC6P2 (Homo sapiens): relations recorded in Comparative Toxicogenomics Database

ABCC6P2 is affected by benzo[a]pyrene [PMID 32234424]; bisphenol A [PMID 30903817]; paracetamol [PMID 29067470]; perfluorononanoic acid [PMID 32588087]; perfluorooctane-1-sulfonic acid [PMID 32588087, 36864359]; triclosan [PMID 30510588].